MNXR154504: 1-Octadecanoyl-sn-glycerol-3-phosphate O-acyltransferase (C18:0) (CoA Substrate)

Reaction: octadecanoyl-CoA (MNXM1104352) + 2 H(+) (MNXM1) + 1-octadecanoyl-sn-glycero-3-phosphate (MNXM734212) = CoA (MNXM727276) + 3-(Phosphonooxy)-1,2-propanediyl dioctadecanoate (MNXM737489)
Mass and charge balanced.
Compounds:
- octadecanoyl-CoA (MNXM1104352; chebi:57394), C39H66N7O17P3S, charge -4, SMILES CCCCCCCCCCCCCCCCCC(=O)SCCNC(=O)CCNC(=O)[C@H](O)C(C)(C)COP(=O)([O-])OP(=O)([O-])OC[C@H]1O[C@@H](N2C=NC3=C2N=CN=C3N)[C@H](O)[C@@H]1OP(=O)([O-])[O-]
- H(+) (MNXM1; mnx:PROTON), H, charge 1, SMILES [H+]
- 1-octadecanoyl-sn-glycero-3-phosphate (MNXM734212; chebi:74565), C21H41O7P, charge -2, SMILES CCCCCCCCCCCCCCCCCC(=O)OC[C@@H](O)COP(=O)([O-])[O-]
- CoA (MNXM727276; chebi:57287), C21H32N7O16P3S, charge -4, SMILES CC(C)(COP(=O)([O-])OP(=O)([O-])OC[C@H]1O[C@@H](N2C=NC3=C2N=CN=C3N)[C@H](O)[C@@H]1OP(=O)([O-])[O-])[C@@H](O)C(=O)NCCC(=O)NCCS
- 3-(Phosphonooxy)-1,2-propanediyl dioctadecanoate (MNXM737489; chebi:176709), C39H77O8P, charge 0, SMILES CCCCCCCCCCCCCCCCCC(=O)OCC(COP(=O)(O)O)OC(=O)CCCCCCCCCCCCCCCCC

The same reaction in each source database:
- BiGG AGPATCOA_STC_STC_c (1-Octadecanoyl-sn-glycerol-3-phosphate O-acyltransferase (C18:0) (CoA Substrate)): Coenzyme A + 1,2-dioctadecanoyl-sn-glycerol 3-phosphate = 1-octadecanoyl-sn-glycerol 3-phosphate + Octadecanoyl-coa
